Reaction: NADH + 3-oxotetracosanoyl-CoA + 5 H(+) = 3-hydroxytetracosanoyl-CoA + NAD(+)
Mass and charge balanced.
Compounds:
- NADH (MNXM10; chebi:57945), C21H27N7O14P2, charge -2, SMILES NC(=O)C1=CN([C@@H]2O[C@H](COP(=O)([O-])OP(=O)([O-])OC[C@H]3O[C@@H](N4C=NC5=C4N=CN=C5N)[C@H](O)[C@@H]3O)[C@@H](O)[C@H]2O)C=CC1
- 3-oxotetracosanoyl-CoA (MNXM1103371; chebi:73977), C45H76N7O18P3S, charge -4, SMILES CCCCCCCCCCCCCCCCCCCCCC(=O)CC(=O)SCCNC(=O)CCNC(=O)[C@H](O)C(C)(C)COP(=O)([O-])OP(=O)([O-])OC[C@H]1O[C@@H](N2C=NC3=C2N=CN=C3N)[C@H](O)[C@@H]1OP(=O)([O-])[O-]
- H(+) (MNXM1; mnx:PROTON), H, charge 1, SMILES [H+]
- 3-hydroxytetracosanoyl-CoA (MNXM1105747; chebi:52326), C45H82N7O18P3S, charge 0, SMILES CCCCCCCCCCCCCCCCCCCCCC(O)CC(=O)SCCNC(=O)CCNC(=O)[C@H](O)C(C)(C)COP(=O)(O)OP(=O)(O)OC[C@H]1O[C@@H](N2C=NC3=C2N=CN=C3N)[C@H](O)[C@@H]1OP(=O)(O)O
- NAD(+) (MNXM8; chebi:57540), C21H26N7O14P2, charge -1, SMILES NC(=O)C1=CC=C[N+]([C@@H]2O[C@H](COP(=O)([O-])OP(=O)([O-])OC[C@H]3O[C@@H](N4C=NC5=C4N=CN=C5N)[C@H](O)[C@@H]3O)[C@@H](O)[C@H]2O)=C1

The same reaction in each source database:
- BiGG: H+ + Nicotinamide adenine dinucleotide - reduced + 3-oxotetracosanoyl-CoA = Nicotinamide adenine dinucleotide + 3-hydroxytetracosanoyl-CoA(4-)
- VMH: Nicotinamide adenine dinucleotide + 3-hydroxytetracosanoyl-CoA => h + Nicotinamide adenine dinucleotide - reduced + 3-oxotetracosanoyl-CoA

Names: 3-Hydroxyacyl Coenzyme A Dehydrogenase

Source identifiers: BiGG HMR_3064, VMH HMR_3064
MetaNetX MNXR158613
